Organism: Mycobacterium tuberculosis (strain CDC 1551 / Oshkosh)

Member: Fructose-1,6-bisphosphatase class 2, gene glpX (MT1131), UniProt P9WN20, EC 3.1.3.11
  beta-D-fructose 1,6-bisphosphate + H2O = beta-D-fructose 6-phosphate + phosphate [RHEA:11064]
  Cofactors: Mn(2+)
  Location: Cytoplasm
  Function: Catalyzes the hydrolysis of fructose 1,6-bisphosphate to fructose 6-phosphate. Seems to be the major FBPase of M.tuberculosis and to play a key role in gluconeogenesis for conversion of lipid carbon into cell wall glycans. Does not display activity against inositol 1-phosphate (By similarity).
Member: Phosphoenolpyruvate carboxykinase [GTP], gene pckG (MT0221), UniProt P9WIH2, EC 4.1.1.32
  oxaloacetate + GTP = phosphoenolpyruvate + GDP + CO2 [RHEA:10388]
  Cofactors: Mn(2+)
  Location: Cytoplasm
  Function: Catalyzes the conversion of oxaloacetate (OAA) to phosphoenolpyruvate (PEP), the rate-limiting step in the metabolic pathway that produces glucose from lactate and other precursors derived from the citric acid cycle.
  Evidence for the pathway: by sequence model
Member: Glucose-6-phosphate isomerase, gene pgi (MT0972), UniProt P9WN68, EC 5.3.1.9
  alpha-D-glucose 6-phosphate = beta-D-fructose 6-phosphate [RHEA:11816]
  Location: Cytoplasm
  Evidence for the pathway: by sequence model
Member: L-serine dehydratase, gene sdaA (MT0075), UniProt P9WGT4, EC 4.3.1.17
  L-serine = pyruvate + NH4(+) [RHEA:19169]
  Cofactors: [4Fe-4S] cluster
Member: Triosephosphate isomerase, gene tpiA (MT1482), UniProt P9WG42, EC 5.3.1.1
  D-glyceraldehyde 3-phosphate = dihydroxyacetone phosphate [RHEA:18585]
  Location: Cytoplasm
  Function: Involved in the gluconeogenesis. Catalyzes stereospecifically the conversion of dihydroxyacetone phosphate (DHAP) to D-glyceraldehyde-3-phosphate (G3P).
  Evidence for the pathway: by sequence model

Pathway: gluconeogenesis (carbohydrate biosynthesis) in Mycobacterium tuberculosis (strain CDC 1551 / Oshkosh).
